Data on one enzyme class from the literature (BRENDA) (part 3 of 3)
Reaction: Hydrolysis of -Ala14-/-Leu- in insulin B chain and -Lys413-/-Leu- in Aalpha-chain of fibrinogen

Devaraj, Y.; Rajender, S.K.; Halami, P.M. Purification and characterization of fibrinolytic protease from Bacillus amyloliquefaciens MCC2606 and analysis of fibrin degradation product by MS/MS (2018), Prep. Biochem. Biotechnol., 48, 172-180 .
Organisms: Bacillus amyloliquefaciens, Bacillus amyloliquefaciens MCC2606
Substrates and products: Bovine serum albumin + H2O -> ? (16.62% activity compared to human fibrin) [Bacillus amyloliquefaciens, Bacillus amyloliquefaciens MCC2606]; casein + H2O -> ? (60.36% activity compared to human fibrin) [Bacillus amyloliquefaciens, Bacillus amyloliquefaciens MCC2606]; fibrinogen + H2O -> fibrin + ? (55.21% activity compared to human fibrin. Among the three chains of fibrinogen, Aalpha and Bbeta chains are degraded rapidly, whereas gamma-chain of fibrinogen shows significant resistance to degradation by the enzyme) [Bacillus amyloliquefaciens, Bacillus amyloliquefaciens MCC2606]; Hemoglobin + H2O -> ? (25.09% activity compared to human fibrin) [Bacillus amyloliquefaciens, Bacillus amyloliquefaciens MCC2606]; human fibrin + H2O -> ? (fibrin is the most preferred substrate (100% activity). The beta-chain of fibrin is the primary component and site susceptible for the enzyme in early action. The enzyme can completely degrade all the four chains of fibrin) [Bacillus amyloliquefaciens, Bacillus amyloliquefaciens MCC2606]
Metals and ions: Mn2+ (the activity of the enzyme is enhanced to 111.21% in the presence of 10 mM Mn2+) [Bacillus amyloliquefaciens]
Inhibitors (-): 2-mercaptoethanol (95.08% residual activity at 10 mM) [Bacillus amyloliquefaciens]; Al3+ (3.5% residual activity at 10 mM) [Bacillus amyloliquefaciens]; Ba2+ (79.86% residual activity at 10 mM) [Bacillus amyloliquefaciens]; Ca2+ (87.04% residual activity at 10 mM) [Bacillus amyloliquefaciens]; Cs2+ (89.14% residual activity at 10 mM) [Bacillus amyloliquefaciens]; Cu2+ (4.55% residual activity at 10 mM) [Bacillus amyloliquefaciens]; dithiothreitol (84.92% residual activity at 10 mM) [Bacillus amyloliquefaciens]; EDTA (2.15% residual activity at 10 mM) [Bacillus amyloliquefaciens]; iodoacetic acid (80.54% residual activity at 10 mM) [Bacillus amyloliquefaciens]; K+ (86.69% residual activity at 10 mM) [Bacillus amyloliquefaciens]; Mg2+ (92.64% residual activity at 10 mM) [Bacillus amyloliquefaciens]; Na+ (84.41% residual activity at 10 mM) [Bacillus amyloliquefaciens]; pepstatin A (84.31% residual activity at 10 mM) [Bacillus amyloliquefaciens]; phenylmethylsulfonyl fluoride (8.62% residual activity at 10 mM) [Bacillus amyloliquefaciens]
Subunits: x * 32000, SDS-PAGE [Bacillus amyloliquefaciens]
pH optimum: 10.5 [Bacillus amyloliquefaciens]
pH range: 5.5-11 (the enzyme is active between pH 5.5 and 11.0) [Bacillus amyloliquefaciens]
Temperature optimum: 45 °C [Bacillus amyloliquefaciens]
Temperature range: 30-60 °C (the enzyme is active between 30 and 60°C) [Bacillus amyloliquefaciens]
Purification: ammonium sulfate precipitation, DEAE-cellulose ion-exchange column chromatography and Sephadex G-75 gel filtration [Bacillus amyloliquefaciens]

Enzyme: EC 3.4.24.72: fibrolase.
Devaraj 2018, Names used: CFR15-protease [Bacillus amyloliquefaciens]; fibrinolytic protease [Bacillus amyloliquefaciens]